# calciol,NADPH-hemoprotein reductase:oxygen oxidoreductase (25-hydroxylating)
KEGG reaction R03611

Equation:
Calcidiol + [Oxidized NADPH---hemoprotein reductase] + H2O <=> Vitamin D3 + [Reduced NADPH---hemoprotein reductase] + Oxygen

Compounds:
* H2O (C00001, H2O)
* Oxygen (C00007, O2)
* Calcidiol (C01561, C27H44O2)
* [Reduced NADPH---hemoprotein reductase] (C03024)
* [Oxidized NADPH---hemoprotein reductase] (C03161)
* Vitamin D3 (C05443, C27H44O)

Substrate-product pairs:
* Calcidiol / Vitamin D3 (RC00963)

Pathways:
* Steroid biosynthesis (map00100)
* Metabolic pathways (map01100)
* Biosynthesis of secondary metabolites (map01110)

Modules:
* Cholecalciferol biosynthesis (M00103)

Enzymes:
* vitamin D 25-hydroxylase (EC 1.14.14.24)

Orthologs:
* vitamin D 25-hydroxylase (CYP2R1, K07419): human CYP2R1

Cross-references:
* RHEA: 32906
